Organism: Bacillus cytotoxicus (strain DSM 22905 / CIP 110041 / 391-98 / NVH 391-98)

Sub-pathway: L-kynurenine from L-tryptophan
Step 2 of 2: Kynurenine formamidase, gene kynB (Bcer98_1902), UniProt A7GPY2, EC 3.5.1.9
  N-formyl-L-kynurenine + H2O = L-kynurenine + formate + H(+) [RHEA:13009]
  Cofactors: Zn(2+)
  Evidence for the pathway: by sequence model

Pathway: L-tryptophan degradation via kynurenine pathway (amino-acid degradation) in Bacillus cytotoxicus (strain DSM 22905 / CIP 110041 / 391-98 / NVH 391-98).
